9-phenanthrol
Chrysemys picta, Comparative Toxicogenomics Database, MeSH C091375

Interactions in context:
- 9-phenanthrol inhibits the reaction [[6-fluorotestosterone co-treated with Norgestrel] binds to and results in increased activity of AR protein] (PMID 33049310)
- 9-phenanthrol binds to and results in decreased activity of ESR1 protein (PMID 33049310)
- 9-phenanthrol binds to and results in increased activity of THRA protein (PMID 33049310)
